Reaction: UDP (MNXM1102128) + a beta-D-glucosyl-N-acylsphingosine (MNXM1371168) = an N-acylsphingosine (MNXM1105909) + UDP-alpha-D-glucose (MNXM1364019)
Not balanced or not checked.
Compounds:
- UDP (MNXM1102128; chebi:58223), C9H11N2O12P2, charge -3, SMILES O=C1C=CN([C@@H]2O[C@H](COP(=O)([O-])OP(=O)([O-])[O-])[C@@H](O)[C@H]2O)C(=O)N1
- a beta-D-glucosyl-N-acylsphingosine (MNXM1371168; metacycM:Glucosyl-acyl-sphingosines), C25H46NO8*, charge 0, SMILES [*]C(=O)N[C@@H](CO[C@@H]1O[C@H](CO)[C@@H](O)[C@H](O)[C@H]1O)[C@H](O)/C=C/CCCCCCCCCCCCC
- an N-acylsphingosine (MNXM1105909; metacycM:N-Acylsphingosine), C19H36NO3*, charge 0, SMILES [*]C(=O)N[C@@H](CO)[C@H](O)/C=C/CCCCCCCCCCCCC
- UDP-alpha-D-glucose (MNXM1364019; chebi:58885), C15H22N2O17P2, charge -2, SMILES O=C1C=CN([C@@H]2O[C@H](COP(=O)([O-])OP(=O)([O-])O[C@H]3O[C@H](CO)[C@@H](O)[C@H](O)[C@H]3O)[C@@H](O)[C@H]2O)C(=O)N1

The same reaction in each source database:
- MetaCyc: UDP-alpha-D-glucose + an N-acylsphingosine => a beta-D-glucosyl-N-acylsphingosine + UDP + H+

Names: ceramide glucosyltransferase
EC numbers: 2.4.1.80 (ceramide glucosyltransferase)
Source identifiers: MetaCyc CERAMIDE-GLUCOSYLTRANSFERASE-RXN
MetaNetX MNXR192369
